Causal activity model. Organism: Homo sapiens.

1. G protein-coupled olfactory receptor activity, enabled by OR5V1 [sequence similarity: GO_REF:0000024]
   input: GNAL [GO_REF:0000024]
   occurs in: plasma membrane (part of olfactory epithelium) [GO_REF:0000024]
   part of: adenylate cyclase-activating G protein-coupled receptor signaling pathway (part of detection of chemical stimulus involved in sensory perception of smell) [GO_REF:0000024]
   small-molecule activator (+): 9R-hydroxy-10E,12E-octadecadienoic acid, methyl ester
   directly positively regulates (+) step 2 (GNAL G protein activity)

2. G protein activity, enabled by GNAL [sequence similarity: GO_REF:0000024]
   occurs in: cytoplasmic side of plasma membrane (part of olfactory epithelium) [GO_REF:0000024]
   part of: adenylate cyclase-activating G protein-coupled receptor signaling pathway (part of sensory perception of smell) [GO_REF:0000024]
   directly positively regulates (+) step 3 (ADCY3 adenylate cyclase activity) [sequence similarity: GO_REF:0000024]

3. adenylate cyclase activity, enabled by ADCY3 [sequence similarity: GO_REF:0000024]
   occurs in: plasma membrane (part of olfactory epithelium) [GO_REF:0000024]
   output: 3',5'-cyclic AMP [GO_REF:0000024]
   part of: adenylate cyclase-activating G protein-coupled receptor signaling pathway (part of sensory perception of smell) [GO_REF:0000024]

Gene products: ADCY3, GNAL, OR5V1

Model: OR5V1-mediated olfactory signaling via G-alpha-olf ("olfactory", activating adenylate cyclase) following activation by methyl (9R,10E,12E)-9-methoxyoctadeca-10,12-dienoate (Human).